E3 ubiquitin-protein ligase mind-bomb
KEGG ortholog K10645
Symbol: MIB
EC: 2.3.2.27

Pathways
  Lipid and atherosclerosis (map05417)

Diseases
  Left ventricular noncompaction (H01216)

Functional classification
  KEGG Orthology (KO) > Brite Hierarchies > Protein families: genetic information processing > Ubiquitin system
  Enzymes > 2. Transferases > 2.3  Acyltransferases > 2.3.2  Aminoacyltransferases > 2.3.2.27  RING-type E3 ubiquitin transferase
  Ubiquitin system > Ubiquitin ligases (E3) > Single Ring-finger type E3 > Other single Ring-finger type E3

Genes in model organisms
  Homo sapiens (human): MIB2, MIB1
  Mus musculus (house mouse): Mib1, Mib2
  Drosophila melanogaster (fruit fly): mib2, mib1
  Caenorhabditis elegans (nematode): mib-1
  Rattus norvegicus (rat): Mib1, Mib2
  Danio rerio (zebrafish): mib1, mib2

References
  Koo BK et al. Mind bomb-2 is an E3 ligase for Notch ligand. J Biol Chem 280:22335-42 (2005) PMID:15824097
